Pathway figure: Diagrammatic representation of a hypothetical model of a cascade of changes of neuronal activity in the basal ganglia after systemic injections of apomorphine (modified from )
Paper: Intrastriatal Mesencephalic Grafts Affect Neuronal Activity in Basal Ganglia Nuclei and Their Target Structures in a Rat Model of Parkinson’s Disease. Naoyuki Nakao, et al. J Neurosci. 1998 Mar 1;18(5):1806-1817. PMC6792620, Fig. 9

Caption: Diagrammatic representation of a hypothetical model of a cascade of changes of neuronal activity in the basal ganglia after systemic injections of apomorphine (modified from ). After apomorphine (APO) challenge, the activity of striatopallidal GABAergic neurons with hypersensitive D2 receptors is suppressed, with consequent disinhibition of the globus pallidus (GP). Apomorphine could directly induce c-Fos activation in the DA-denervated subthalamic nucleus (STN). The lesion-induced DA denervation of the neocortex (Cx) could also affect the excitability of the STN to cause the c-Fos activation in the STN after injections of apomorphine. Stimulation of striatal D2 receptors with supersensitive state may suppress the activity of the entopeduncular nucleus (EP) and substantia nigra pars reticulata (SNR) through an inhibition of the activity of glutamatergic STN neurons (indirect pathway). The suppression of the activity of the EP and SNR can lead to disinhibition of the activity in their target structures, such as the ventromedial thalamic nucleus (VM), superior colliculus (SC), and pedunculopontine nucleus (PPN). Stimulation of striatal D1 receptors, which directly suppresses the neuronal activity in the EP and SNR (direct pathway), also leads to bursting activity in the VM, SC, and PPN by a disinhibitory mechanism. The graft-mediated reversal of the increased levels of striatal D1 and D2 receptors can partly reverse the altered activity of basal ganglia circuitry to attenuate the apomorphine-induced bursting activity of the GP as well as the basal ganglia target structures.
